Reaction: tetracenomycin B2 (MNXM12988) + 2 H(+) (MNXM1) + 2 O2 (MNXM735438) + 2 NADPH (MNXM738702) = 8-Demethyltetracenomycin C (MNXM1372393) + 2 NADP(+) (MNXM5) + H2O (WATER)
Mass and charge balanced.
Compounds:
- tetracenomycin B2 (MNXM12988; chebi:32199), C22H16O8, charge 0, SMILES COC(=O)C1=C(O)C=C2C=C3C(=O)C4=C(C(=O)C3=C(O)C2=C1C)C(O)=CC(OC)=C4
- H(+) (MNXM1; mnx:PROTON), H, charge 1, SMILES [H+]
- O2 (MNXM735438; chebi:15379), O2, charge 0, SMILES O=O
- NADPH (MNXM738702; chebi:57783), C21H26N7O17P3, charge -4, SMILES NC(=O)C1=CN([C@@H]2O[C@H](COP(=O)([O-])OP(=O)([O-])OC[C@H]3O[C@@H](N4C=NC5=C4N=CN=C5N)[C@H](OP(=O)([O-])[O-])[C@@H]3O)[C@@H](O)[C@H]2O)C=CC1
- 8-Demethyltetracenomycin C (MNXM1372393; seedM:cpd09132), C22H18O11, charge 0, SMILES COC(=O)C1=C(O)C=C2C=C3C(=O)[C@@]4(O)C(=O)C(OC)CC(=O)[C@@]4(O)C(=O)C3=C(O)C2=C1C
- NADP(+) (MNXM5; chebi:58349), C21H25N7O17P3, charge -3, SMILES NC(=O)C1=CC=C[N+]([C@@H]2O[C@H](COP(=O)([O-])OP(=O)([O-])OC[C@H]3O[C@@H](N4C=NC5=C4N=CN=C5N)[C@H](OP(=O)([O-])[O-])[C@@H]3O)[C@@H](O)[C@H]2O)=C1
- H2O (WATER; mnx:WATER), H2O, charge 0, SMILES [H]O[H]

The same reaction in each source database:
- ModelSEED: 2 NADPH + 2 O2 + 2 H+ + Tetracenomycin B2 = H2O + 2 NADP + 8-Demethyltetracenomycin C

Names: tetracenomycin A2 monooxygenase-diooxygenase
EC numbers: 1.14.13.200 (tetracenomycin A2 monooxygenase-diooxygenase)
Source identifiers: ModelSEED rxn42166
MetaNetX MNXR196400
